Organism: Homo sapiens

Complexes listed under this subunit:
[this subunit] x2 [PDB; PDB:4uy9]

Subunit: MAP3K9